Organism: Homo sapiens
Source: DisGeNet, disease

Members (6):
CDH23, CIB2, MYO7A, PCDH15, USH1C, USH1G

Category: Usher Syndrome, Type I